Organism: Homo sapiens

Regulation collected from pathway and interaction resources:
1. FOXP3 (Forkhead box protein P3) regulates transcription of [this gene product] [HTRIdb; PMID 20554955]
2. Binding partners, no direction known: PPCDC [HuRI, IntAct; PMID 25416956, 31515488, 32296183]

Intercellular roles and location: intracellular

Target: FOXR1
Identifier: Q6PIV2
Protein name: Forkhead box protein R1